Glycerol degradation via glycerol kinase pathway in Staphylococcus aureus (strain bovine RF122 / ET3-1)

Class: Polyol metabolism

Sub-pathway: sn-glycerol 3-phosphate from glycerol
Step 1 of 1: Glycerol kinase, gene glpK (SAB1161), UniProt Q2YXR6, EC 2.7.1.30
  glycerol + ATP = sn-glycerol 3-phosphate + ADP + H(+) [RHEA:21644]
  Regulation: Activated by phosphorylation and inhibited by fructose 1,6-bisphosphate (FBP).
  Evidence for the pathway: by sequence model

Sub-pathway: glycerone phosphate from sn-glycerol 3-phosphate (aerobic route)
Step 1 of 1: Aerobic glycerol-3-phosphate dehydrogenase, gene glpD (SAB1162), UniProt Q2YXR5, EC 1.1.5.3
  a quinone + sn-glycerol 3-phosphate = dihydroxyacetone phosphate + a quinol [RHEA:18977]
  Cofactors: FAD
  Location: Cytoplasm
